Text mining of the figure suggests these Homo sapiens genes: NPR1, NPR2, NPR3, MKS1, MAF1

Caption: TORC1 and nitrogen regulation. Two pathways, one mediated by TORC1 and a second less well-defined nitrogen catabolite repression pathway, adjust growth as well as expression of genes required for use of alternate nitrogen sources in response to the quality and quantity of available nitrogen sources through regulation of transcriptional activators (blue icons) and repressors (red icons). TORC1 likely responds to intracellular amino acid levels sensed through the Ego complex and regulates growth primarily through Sch9, regulates stress, and alternative nitrogen source through protein phosphatase 2A and regulates permease sorting through Npr1. Npr2/3 lie upstream of NCR gene expression but whether they regulate TORC1 or the ill-defined NCR pathway is not clear.
Paper: Nutritional Control of Growth and Development in Yeast. James R. Broach. Genetics. 2012 Sep;192(1):73-105. PMC3430547, Figure 4
Pathway figure: TORC1 and nitrogen regulation
